Reaction: 2 Monochlorodimedone (MNXM164919) + H2O2 (MNXM732620) + 2 chloride (MNXM735978) = 2 Dichlorodimedon (MNXM167636) + 2 H2O (WATER)
Not balanced or not checked.
Compounds:
- Monochlorodimedone (MNXM164919; sabiorkM:25500), C8H11ClO2, charge 0, SMILES CC1(C)CC(=O)C(Cl)C(=O)C1
- H2O2 (MNXM732620; chebi:16240), H2O2, charge 0, SMILES [H]OO[H]
- chloride (MNXM735978; chebi:17996), Cl, charge -1, SMILES [Cl-]
- Dichlorodimedon (MNXM167636; sabiorkM:25503)
- H2O (WATER; mnx:WATER), H2O, charge 0, SMILES [H]O[H]

The same reaction in each source database:
- SABIO-RK: 2 Cl- + H2O2 + 2 Monochlorodimedone = 2 H2O + 2 Dichlorodimedon

Names: chloride peroxidase
EC numbers: 1.11.1.10 (chloride peroxidase)
Source identifiers: SABIO-RK 10550
MetaNetX MNXR129823
